Relations of Homo sapiens FLII in PhosphoSitePlus, through Pathway Commons

FLII has its phosphorylation controlled by AKT1 [PMID 17081983, 19293151, 19651622, 20068231, 20363803, 20562096 and 14 more]; SGK3 [PMID 17081983, 19293151, 19651622, 20068231, 20363803, 20562096 and 14 more]; ULK1 [PMID 29898994].